MARCHF5 (membrane associated ring-CH-type finger 5)
Homo sapiens, PhosphoSitePlus regulatory sites

Protein type: EC 6.3.2.-; EC 6.3.2.19; Ligase; Membrane protein, integral; Membrane protein, multi-pass; UBIQUITIN LIGASE; Ubiquitin conjugating system; Ubiquitin ligase
UniProt: Q9NX47

Modified sites with a known effect (1):
- K268 ubiquitylation: YLRQAHRkILNYPEQ | function: intracellular localization | process: autophagy, induced | note: MARCH5 is required for MITOL relocation to peroxisomes | PMID 31602805
